# UDP-galactose transporter homolog 1 (HUT1, YPL244C, UniProt Q12520); also called Multicopy suppressor of leflunomide-sensitivity protein 6

Organism: Saccharomyces cerevisiae S288C
Location: Endoplasmic reticulum membrane; Multi-pass membrane protein
General function: Involved in transmembrane transport
Specific function: May be involved in specific transport of UDP-Gal from the cytosol to the Golgi lumen. Involved in the maintenance of optimal conditions for the folding of secretory pathway proteins in the endoplasmic reticulum. Overexpression confers resistance to the immunosuppressive drug, leflunomide

## Metabolites
UDP-D-galactose

## Gene Ontology
Process: transmembrane transport; establishment of localization; transport

## References
PMID 9169875, PMID 17322287, PMID 11391470, PMID 11284009, PMID 11284010, PMID 16847258